Organism: Homo sapiens
Category: Metabolite Pathway / Metabolic

Summary:
Ethinamate is a drug that is not metabolized by the human body as determined by current research and biotransformer analysis. Ethinamate passes through the liver and is then excreted from the body mainly through the kidney.

Proteins:
Solute carrier organic anion transporter family member 1B1 (SLCO1B1, Q9Y6L6)

Compounds and other labels in the diagram:
Ethinamate; Liver

References:
PMID 29126136, PMID 10358072, PMID 10601278, PMID 10644574

Pathway: Ethinamate Drug Metabolism (SMP0130783)